# Glutamyl-tRNA(Gln) amidotransferase subunit A, mitochondrial (HER2, YMR293C, UniProt Q03557); also called Glu-ADT subunit A, HMG2-induced ER-remodeling protein 2, Loss of respiratory capacity protein 6

Organism: Saccharomyces cerevisiae S288C
EC: 3.5.1.2
Location: Mitochondrion
General function: Involved in carbon-nitrogen ligase activity, with glutamine as amido-N-donor
Specific function: Furnishes a means for formation of correctly charged Gln-tRNA(Gln) through the transamidation of misacylated Glu- tRNA(Gln) in the mitochondria. The reaction takes place in the presence of glutamine and ATP through an activated gamma-phospho- Glu-tRNA(Gln). Required for HMG2-induced ER-remodeling

## Reactions
water + 4-guanidinobutanamide => 4-guanidinobutanoic acid + Ammonium

## Metabolites
L-Glutamine; Adenosine triphosphate; L-Glutamic acid; Ammonium; 4-guanidinobutanoic acid; 4-guanidinobutanamide; water; phosphate; ADP

## Gene Ontology
Function: catalytic activity; ligase activity; ligase activity, forming carbon-nitrogen bonds; carbon-nitrogen ligase activity, with glutamine as amido-N-donor
Process: biosynthetic process; macromolecule biosynthetic process; cellular macromolecule biosynthetic process; translation; metabolic process

## References
PMID 9169872, PMID 11914276, PMID 14562095, PMID 14562106, PMID 19417106, PMID 14576278, PMID 18667535